Organism: Shewanella loihica (strain ATCC BAA-1088 / PV-4)

Sub-pathway: UMP from uracil
Step 1 of 1: Uracil phosphoribosyltransferase, gene upp (Shew_1514), UniProt A3QD33, EC 2.4.2.9
  UMP + diphosphate = 5-phospho-alpha-D-ribose 1-diphosphate + uracil [RHEA:13017]
  Cofactors: Mg(2+)
  Regulation: Allosterically activated by GTP.
  Evidence for the pathway: by sequence model

Pathway: UMP biosynthesis via salvage pathway (pyrimidine metabolism) in Shewanella loihica (strain ATCC BAA-1088 / PV-4).
